MNXR186563: barrierpepsin

Reaction: 2 Peptides-holder = WHWLQLKPGQPMY + H2O
Not balanced or not checked.
Compounds:
- Peptides-holder (MNXM1091371; seedM:cpd36163), C2H3NO2*2, charge 0, SMILES [*][NH2+][C@@H]([*])C(=O)[O-]
- WHWLQLKPGQPMY (MNXM9247; chebi:79382), C80H107N19O19S, charge 0, SMILES CSCC[C@H](NC(=O)[C@@H]1CCCN1C(=O)[C@H](CC(=O)O)NC(=O)[C@H](CCC(N)=O)NC(=O)CNC(=O)[C@@H]1CCCN1C(=O)[C@H](CC(C)C)NC(=O)[C@H](CCC(N)=O)NC(=O)[C@H](CC(C)C)NC(=O)[C@H](CC1=CNC2=C1C=CC=C2)NC(=O)[C@H](CC1=CNC=N1)NC(=O)[C@@H](N)CC1=CNC2=C1C=CC=C2)C(=O)N[C@@H](CC1=CC=C(O)C=C1)C(=O)O
- H2O (WATER; mnx:WATER), H2O, charge 0, SMILES [H]O[H]
EC numbers: 3.4.23.35 (barrierpepsin)

The same reaction in each source database:
- ModelSEED rxn45890: H2O + alpha-Factor = 2 Peptides-holder
